Ortholog: nitrate reductase (cytochrome), electron transfer subunit
KEGG ortholog K02568
Symbol: napB

## Reactions catalysed
  Nitrite + Acceptor + H2O <=> Nitrate + Reduced acceptor (R00798)

## Pathways
  Nitrogen metabolism (map00910)
  Metabolic pathways (map01100)
  Microbial metabolism in diverse environments (map01120)
  Nitrogen cycle (map01310)

## Modules
  Denitrification, nitrate => nitrogen (M00529)
  Dissimilatory nitrate reduction, nitrate => ammonia (M00530)

## Genes in model organisms
  Escherichia coli K-12 MG1655: napB
  Pseudomonas aeruginosa PAO1: napB

## Cross-references
  COG: COG3043

## References
  Stolz JF and Basu P. Evolution of nitrate reductase: molecular and structural variations on a common function.
  Jepson BJ et al. Spectropotentiometric and structural analysis of the periplasmic nitrate reductase from Escherichia coli. J Biol Chem 282:6425-37 (2007) doi:10.1074/jbc.M607353200
